Pathway figure: Activation of aryl hydrocarbon receptor (AhR) in Alzheimer’s disease: role of tryptophan metabolites generated by gut host-microbiota
Paper: Activation of aryl hydrocarbon receptor (AhR) in Alzheimer’s disease: role of tryptophan metabolites generated by gut host-microbiota. Antero Salminen. J Mol Med (Berl). 2023;101(3):201-222. PMC10036442, F1

Caption: Gut host-microbiota-derived tryptophan metabolites activate AhR signaling in the brain via different pathways and induce pathological changes observed in AD pathology. Microbial bacteria secrete indole molecules which via circulation can activate AhR signaling in the brain. Liver and kidney process the secreted indole molecules into uremic toxins, e.g., indole sulfate. Uremic toxins accumulate in the blood during chronic kidney disease. There is a close interplay between the microbiota and the host cells of the gastrointestinal tract, stimulating the generation of serotonin by enterochromaffin cells. Some microbes can convert tryptophan into tryptamine which activates AhR signaling. Gut host-microbiota interplay, e.g., in inflammation, activates the IDO1/TDO-induced KYN pathway which generates novel agonists for the Ah receptor. Subsequently, AhR signaling stimulates the expression of IDO1 enzyme inducing a positive feedback loop. Below, the pathological effects induced by AhR signaling are listed, many of which are also observed in AD pathology (see the text). Abbreviations: AD, Alzheimer’s disease; AhR, aryl hydrocarbon receptor; BBB, blood–brain barrier; IDO1, indoleamine 2,3-dioxygenase, KYN, kynurenine; TDO, tryptophan 2,3-dioxygenase
